NFIA (nuclear factor I/A)
Signalling relations curated in SPIKE. Organism: Homo sapiens.

Upstream: ATM regulates (effect not stated) NFIA by phosphorylation [Matsuoka 2007, PMID 17525332]
Upstream: CREB1 activates (+) NFIA by transcription regulation. CREB1 TF target genes [Sherman 2010, PMID 20864035]
Upstream: ATR regulates (effect not stated) NFIA by phosphorylation. Stokes et al (Comb Lab) [Stokes 2007, PMID 18077418]
Upstream: MIR424 inhibits (-) NFIA [Rosa 2007, PMID 18056638]
Upstream: MIR223 inhibits (-) NFIA [Fazi 2005, PMID 16325577]
Downstream: NFIA inhibits (-) MIR223 by transcription regulation [Fazi 2005, PMID 16325577]
Downstream: NFIA regulates (effect not stated) CDKN1A by transcription regulation [Ouellet 2006, PMID 17130157]
Downstream: NFIA regulates (effect not stated) GFAP by transcription regulation [Besnard 1991, PMID 1918004] [Miura 1990, PMID 2398353]
Downstream: NFIA regulates (effect not stated) FN1 by transcription regulation [Nakamura 1992, PMID 1404598]
Downstream: NFIA regulates (effect not stated) CYP1A2 by transcription regulation [Narvaez 2005, PMID 15849719]
Downstream: NFIA regulates (effect not stated) CTLA4 by transcription regulation [Wang 2008, PMID 18088253]
Downstream: NFIA regulates (effect not stated) TP53 by transcription regulation [Furlong 1996, PMID 8816507] [Qin 2002, PMID 12145335]
Downstream: NFIA regulates (effect not stated) S100B by transcription regulation [Amemiya 1992, PMID 1321139]
Downstream: NFIA regulates (effect not stated) SERPINE1 by transcription regulation [Riccio 1992, PMID 1549130]
Downstream: NFIA regulates (effect not stated) SCGB2A1 by transcription regulation [Xiao 2005, PMID 16020486]
Downstream: NFIA regulates (effect not stated) ADA by transcription regulation [Maier 2005, PMID 15677472]
Downstream: NFIA regulates (effect not stated) SLC25A5 by transcription regulation [Barath 2004, PMID 15096217] [Luciakova 2003, PMID 12777383]
Downstream: NFIA regulates (effect not stated) ALDOA by transcription regulation [Wasserman 1998, PMID 9571041]
Interacts with: DBT [PMID 2088500]; DBP [PMID 2767055]; CREBBP [PMID 10085123]; PIR [PMID 9079676]; GTF2B [PMID 8183887]; TBP [PMID 8121800]; JUN [PMID 16928756]